Pathway figure: DR1-CSE/H2S system inhibits renal fibrosis by downregulating the ERK1/2 signaling pathway in diabetic mice
Paper: The DR1-CSE/H2S system inhibits renal fibrosis by downregulating the ERK1/2 signaling pathway in diabetic mice. Hongzhu Li, et al. Int J Mol Med. 2022 Jan;49(1):7. PMC8651227, F7

Caption: The mechanism of DR1 activation inhibiting ECM deposition and MC proliferation. DR1 activation increases (Ca2+)i and then enhances interaction of CaM and CSE and promotes generation of endogenous H2S, which inhibits MC proliferation and ECM deposition by downregulating ERK1/2 signaling pathway. DR1, dopamine 1 receptors; ECM, extracellular matrix; MC, mesangial cell; CaM, calmodulin; CSE, cystathionine-γ-lyase; p-, phosphorylated.
